Organism: Homo sapiens
Source: CORUM
Purification: imaging technique
Reference: PMID 8695634

Subunits (2):
- FTH1 (ferritin heavy chain 1): Ferritin heavy chain; 12 copies
- FTL (ferritin light chain): Ferritin light chain; 12 copies

Complex: Ferritin complex
Functions: iron ion transport; intracellular iron ion homeostasis; immune response
Disease: OMIM:615604 L-ferritin deficiency, OMIM:615517 Hemochromatosis, type 5 (PMID:8695634),
